Organism: Homo sapiens
Source: DisGeNet, disease

Members (14):
- AKT1, AMPD1, CITED2, CTNNB1, FBXO32, GH1, GSK3B, IGF1, KCNH2, SOD1, TNF, TRIM63, TTPA, WWTR1

Category: Neurogenic Muscular Atrophy